Bilirubin
Mesocricetus auratus, Comparative Toxicogenomics Database, MeSH D001663

Effects on cell and tissue processes:
- [[Dietary Fats co-treated with obeticholic acid] results in increased bilirubin transport] which results in increased abundance of Bilirubin, in Serum (PMID 32738331)
